Reaction: ATP + Nucleoside 5'-phosphate = AMP + 5'-Phosphonucleoside 3'-diphosphate
Not balanced or not checked.

The same reaction in each source database:
- ModelSEED: ATP + Nucleoside 5'-phosphate = AMP + H+ + 5'-Phosphonucleoside 3'-diphosphate

Names: ATP:nucleoside-5'-phosphate pyrophosphotransferase; R03258; nucleotide diphosphokinase
EC numbers: 2.7.6.4 (nucleotide diphosphokinase)
Source identifiers: ModelSEED rxn02333
MetaNetX MNXR148079
